Reduced-NrdH-Proteins (cpd28071) in ModelSEED biochemistry

formula C10H16N5O4R4S2, charge 1; SMILES *NC(=O)C(CS)NC(=O)C(*)NC(=O)C(*)NC(=O)C(CS)[NH2+]*

Synonyms: a reduced NrdH glutaredoxin-like protein

MetaCyc Reduced-NrdH-Proteins

Formed in:
- H2O + dCDP + Oxidized-NrdH-Proteins <=> CDP + Reduced-NrdH-Proteins (rxn48388)
Consumed in:
- H2O + dCDP + Reduced-NrdH-Proteins <=> 4 H+ + CDP + Oxidized-NrdH-Proteins (rxn20782, EC 1.17.4.-)
- UDP + Reduced-NrdH-Proteins <=> H2O + dUDP + Oxidized-NrdH-Proteins (rxn26470, EC 1.17.4.-)
- ADP + Reduced-NrdH-Proteins <=> H2O + dADP + Oxidized-NrdH-Proteins (rxn26475, EC 1.17.4.-, 1.17.4.1)
- GDP + Reduced-NrdH-Proteins <=> H2O + dGDP + Oxidized-NrdH-Proteins (rxn26476, EC 1.17.4.-)